Effect of Polyphenols on Kidney Disease: Targeting Mitochondria
The Effect of Polyphenols on Kidney Disease: Targeting Mitochondria. Fatemeh Ashkar, et al. Nutrients. 2022 Aug;14(15):3115. PMC9370485, F2

Polyphenols and their roles in renal mitochondrial dysfunction. Polyphenols regulate mitochondria biogenesis and dynamics via increasing Nrf2 and PGC-1α expression and balancing fission and fusion events, while kidney diseases result from imbalanced mitochondria dynamics and reduce biogenesis. In this pathway, deacetylation of SIRT and phosphorylation of AMPK can positively regulate biogenesis. Polyphenols can decrease the protein levels of pro-inflammatory factors, including TNF-α, IL-1β, IL-6, and NF-κB to exert anti-inflammatory effects. They also improve mitochondria function and injury through inhibition of ROS generation. Polyphenols show protective effects through inhibiting MPT pore opening, which can trigger the release of cytochrome C into the cytosol, swelling of mitochondria, and activating of caspase cascade; finally, they reveal anti-apoptotic impacts. Further, polyphenols restore antioxidant enzyme levels such as SOD2 and CAT to normal levels, improve antioxidant status, and scavenge free radicals.
